Organism: Salmonella dublin (strain CT_02021853)

Member: Fructose-1,6-bisphosphatase class 1, gene fbp (SeD_A4814), UniProt B5FSC7, EC 3.1.3.11
  beta-D-fructose 1,6-bisphosphate + H2O = beta-D-fructose 6-phosphate + phosphate [RHEA:11064]
  Cofactors: Mg(2+)
  Location: Cytoplasm
  Evidence for the pathway: by sequence model
Member: Phosphoenolpyruvate carboxykinase (ATP), gene pckA (SeD_A3869), UniProt B5FJS1, EC 4.1.1.49
  oxaloacetate + ATP = phosphoenolpyruvate + ADP + CO2 [RHEA:18617]
  Cofactors: Mn(2+)
  Location: Cytoplasm
  Function: Involved in the gluconeogenesis. Catalyzes the conversion of oxaloacetate (OAA) to phosphoenolpyruvate (PEP) through direct phosphoryl transfer between the nucleoside triphosphate and OAA.
  Evidence for the pathway: by sequence model
Member: Glucose-6-phosphate isomerase, gene pgi (SeD_A4615), UniProt B5FQP5, EC 5.3.1.9
  alpha-D-glucose 6-phosphate = beta-D-fructose 6-phosphate [RHEA:11816]
  Location: Cytoplasm
  Evidence for the pathway: by sequence model
Member: Triosephosphate isomerase, gene tpiA (SeD_A4480), UniProt B5FPS9, EC 5.3.1.1
  D-glyceraldehyde 3-phosphate = dihydroxyacetone phosphate [RHEA:18585]
  Location: Cytoplasm
  Evidence for the pathway: by sequence model

Pathway: gluconeogenesis (carbohydrate biosynthesis) in Salmonella dublin (strain CT_02021853).
